A biochemical reaction

[Equation]
ATP + Medium-chain fatty acid + Acyl-carrier protein <=> AMP + Diphosphate + Medium-chain acyl-[acyl-carrier protein]

[Compounds]
- ATP (C00002, C10H16N5O13P3)
- Diphosphate (C00013, H4P2O7)
- AMP (C00020, C10H14N5O7P)
- Acyl-carrier protein (C00229, HSR)
- Medium-chain fatty acid (C21925, C3H5O2R)
- Medium-chain acyl-[acyl-carrier protein] (C21927, C3H4OSR2)

[Substrate-product pairs]
- Medium-chain fatty acid / Medium-chain acyl-[acyl-carrier protein] (RC00014)
- Acyl-carrier protein / Medium-chain acyl-[acyl-carrier protein] (RC00039)

This reaction is medium-chain-fatty-acid:[acyl-carrier protein] ligase (AMP-forming).
KEGG reaction R12148

[Enzymes]
- medium-chain-fatty-acid---[acyl-carrier-protein] ligase (EC 6.2.1.47)

[Orthologs]
- medium-chain-fatty-acid---[acyl-carrier-protein] ligase (jamA, K21107)

[Comment]
- general reaction
